SSBP2 (single-stranded DNA binding protein 2)
Signalling relations curated in SPIKE. Organism: Homo sapiens.

- Member of: SSBP2-INTS3-C90ORF80 (complex)
- Upstream: CREB1 activates (+) SSBP2 by transcription regulation. CREB1 TF target genes [Sherman 2010, PMID 20864035]
- Upstream: ATR regulates (effect not stated) SSBP2 by phosphorylation. QIN [Mu 2007, PMID 17478428]
- Interacts with: IL36RN (IP) [PMID 16189514]; EWSR1 (IP) [PMID 16189514, 16713569]; LDB1 (IP) [PMID 16189514, 16713569]